Organism: Escherichia coli K-12
EC: 6.1.1.12

Function
Involved in nucleotide binding. ATP + L-aspartate + tRNA(Asp) = AMP + diphosphate + L-aspartyl-tRNA(Asp).

Reactions catalysed
L-Aspartic acid + Adenosine triphosphate + Hydrogen Ion + tRNA(Asp) => Pyrophosphate + Adenosine monophosphate + L-Aspartyl-tRNA(Asp)

Enzyme or complex: aspartyl-tRNA synthetase (Aspartyl-tRNA synthetase, aspS, UniProt P21889)